Organism: Homo sapiens
Source: CollecTRI
Content: signed transcription factor to target gene interactions collected from curated and text-mined resources

Repressed targets (3):
- CD8A (CD8 subunit alpha): ExTRI (sign from the factor's usual mode); PMID 22992524
- IL2 (interleukin 2): ExTRI, GEREDB; PMID 10878360, 12087103
- MMP1 (matrix metallopeptidase 1): ExTRI, GOA; PMID 15467742

Transcription factor: BATF3 (basic leucine zipper ATF-like transcription factor 3)
